MNXR137241: Acyl-coenzyme A oxidase

Reaction: 3-hydroxylauroyl-CoA = trans-2-dodecaenoyl-CoA + H2O
Not balanced or not checked.
Compounds:
- 3-hydroxylauroyl-CoA (MNXM10031; seedM:cpd16778)
- trans-2-dodecaenoyl-CoA (MNXM22114; seedM:cpd16843)
- H2O (WATER; mnx:WATER), H2O, charge 0, SMILES [H]O[H]

The same reaction in each source database:
- ModelSEED rxn12960 (Acyl-coenzyme A oxidase; FOX1_4): H2O + trans-2-dodecaenoyl-CoA = 3-hydroxylauroyl-CoA
